Pathway: phospholipid metabolism
Organism: Serratia proteamaculans (strain 568)

Class: Lipid metabolism

Member: Phosphate acyltransferase, gene plsX (Spro_1903), UniProt A8GD16, EC 2.3.1.274
  a fatty acyl-[ACP] + phosphate = an acyl phosphate + holo-[ACP] [RHEA:42292]
  Location: Cytoplasm
  Function: Catalyzes the reversible formation of acyl-phosphate (acyl-PO(4)) from acyl-[acyl-carrier-protein] (acyl-ACP). This enzyme utilizes acyl-ACP as fatty acyl donor, but not acyl-CoA.
  Evidence for the pathway: by sequence model
Member: Glycerol-3-phosphate acyltransferase, gene plsY (Spro_4296), UniProt A8GJV0, EC 2.3.1.275
  an acyl phosphate + sn-glycerol 3-phosphate = a 1-acyl-sn-glycero-3-phosphate + phosphate [RHEA:34075]
  Location: Cell inner membrane; Multi-pass membrane protein
  Function: Catalyzes the transfer of an acyl group from acyl-phosphate (acyl-PO(4)) to glycerol-3-phosphate (G3P) to form lysophosphatidic acid (LPA). This enzyme utilizes acyl-phosphate as fatty acyl donor, but not acyl-CoA or acyl-ACP.
  Evidence for the pathway: by sequence model
